Regulon: kipR regulon
Organism: Bacillus subtilis subsp. subtilis str. 168
Source: Abasy Atlas
Regulator gene: BSU04100, transcriptional regulator of the pxp operon (IclR family)

Repressed targets (7):
- ycsG (BSU04060), membrane protein: weak evidence
- ycsF (BSU04050), hypothetical protein: weak evidence
- ycsI (BSU04070), hypothetical protein: weak evidence
- lipC (BSU04110), spore germination lipase LipC: weak evidence
- kipR (BSU04100), IclR family transcriptional regulator: weak evidence
- kipI (BSU04080), kinase A inhibitor: weak evidence
- kipA (BSU04090), kipi antagonist: weak evidence
